RHEA:64720: pyruvate(out) + H(+)(out) = pyruvate(in) + H(+)(in)

Left side:
- pyruvate (outside): CHEBI:15361; formula C3H3O3, charge -1; SMILES CC(=O)C(=O)[O-]
- H(+) [hydron] (outside): CHEBI:15378; formula H, charge 1; SMILES [H+]
Right side:
- pyruvate (inside): CHEBI:15361; formula C3H3O3, charge -1; SMILES CC(=O)C(=O)[O-]
- H(+) [hydron] (inside): CHEBI:15378; formula H, charge 1; SMILES [H+]
Reaction SMILES (left to right): CC(=O)C(=O)[O-].[H+]>>CC(=O)C(=O)[O-].[H+]
Status: approved, transport across a membrane, chemically balanced.
Cross-references: Reactome R-HSA-372342.6; Reactome R-HSA-433698.5; Reactome R-HSA-9645220.5; EcoCyc TRANS-RXN-335; MetaCyc TRANS-RXN-335

Enzymes curated in Swiss-Prot (41 proteins, 19 organisms):
- Cricetulus longicaudatus (Long-tailed dwarf hamster): SLC16A1, Monocarboxylate transporter 1 (Q03064; experimental; PMID:8124722)
- Escherichia coli (strain K12): btsT, Pyruvate/proton symporter BtsT (P39396; physiological direction left-to-right; experimental; PMID:29061664)
- Homo sapiens (Human): SLC16A3, Monocarboxylate transporter 4 (O15427; experimental; PMID:31719150); SLC16A7, Monocarboxylate transporter 2 (O60669; physiological direction left-to-right and right-to-left; experimental; PMID:32415067, PMID:9786900); MPC2, Mitochondrial pyruvate carrier 2 (O95563; experimental; PMID:22628558, PMID:26253029, PMID:27317664, PMID:29472561, PMID:35278701, PMID:40044865, PMID:40101766); MPC1L, Mitochondrial pyruvate carrier 1-like protein (P0DKB6; experimental; PMID:27317664, PMID:35278701); SLC16A1, Monocarboxylate transporter 1 (P53985; by similarity); SLC16A11, Monocarboxylate transporter 11 (Q8NCK7; experimental; PMID:28666119); MPC1, Mitochondrial pyruvate carrier 1 (Q9Y5U8; experimental; PMID:22628558, PMID:26253029, PMID:27317664, PMID:40044865, PMID:40101766)
- Mesocricetus auratus (Golden hamster): SLC16A7, Monocarboxylate transporter 2 (P53988; physiological direction left-to-right and right-to-left; experimental; PMID:7829520)
- Mus musculus (Mouse): Slc16a7, Monocarboxylate transporter 2 (O70451; physiological direction left-to-right and right-to-left; by similarity); Slc16a1, Monocarboxylate transporter 1 (P53986; by similarity); Slc16a3, Monocarboxylate transporter 4 (P57787; by similarity); Mpc1, Mitochondrial pyruvate carrier 1 (P63030; experimental; PMID:22628554); Slc16a11, Monocarboxylate transporter 11 (Q5NC32; by similarity); Mpc2, Mitochondrial pyruvate carrier 2 (Q9D023; experimental; PMID:22628554)
- Plasmodium falciparum (isolate 3D7): PF3D7_0316600, Formate-nitrite transporter (O77389; experimental; PMID:25669138)
- Rattus norvegicus (Rat): Slc16a3, Monocarboxylate transporter 4 (O35910; by similarity); Mpc2, Mitochondrial pyruvate carrier 2 (P38718; by similarity); Slc16a1, Monocarboxylate transporter 1 (P53987; physiological direction left-to-right and right-to-left; experimental; PMID:10417314, PMID:9374487, PMID:9639576); Mpc1, Mitochondrial pyruvate carrier 1 (P63031; by similarity); Slc16a7, Monocarboxylate transporter 2 (Q63344; physiological direction left-to-right and right-to-left; experimental; PMID:10417314)
- Saccharomyces cerevisiae (strain ATCC 204508 / S288c) (Baker's yeast): MPC2, Mitochondrial pyruvate carrier 2 (P38857; experimental; PMID:22628554, PMID:22628558, PMID:30979775, PMID:25672363); MPC1, Mitochondrial pyruvate carrier 1 (P53157; experimental; PMID:30979775, PMID:22628554, PMID:25672363); MPC3, Mitochondrial pyruvate carrier 3 (P53311; experimental; PMID:30979775, PMID:22628554, PMID:25672363)
- Bos taurus (Bovine): SLC16A1, Monocarboxylate transporter 1 (Q3MHW6; by similarity); MPC1, Mitochondrial pyruvate carrier 1 (Q3ZCG2; by similarity)
- Entamoeba histolytica (strain ATCC 30459 / HM-1:IMSS / ABRM): EHI_198990, Formate-nitrite transporter (C4LWU5; by similarity)
- Gallus gallus (Chicken): SLC16A3, Monocarboxylate transporter 4 (P57788; by similarity)
- Meriones unguiculatus (Mongolian jird) (Gerbillus unguiculatus): SLC16A1, Monocarboxylate transporter 1 (O35439; by similarity); SLC16A7, Monocarboxylate transporter 2 (O35440; physiological direction left-to-right and right-to-left; by similarity)
- Plasmodium knowlesi (strain H): PKNH_0825200, Formate-nitrite transporter (A0A679KXN5; by similarity)
- Plasmodium malariae: FNT, Formate-nitrite transporter (A0A1C3KYI2; by similarity)
- Plasmodium ovale: FNT, Formate-nitrite transporter (A0A1D3TGZ2; by similarity)
- Plasmodium vivax: PVC01_080028700, Formate-nitrite transporter (A0A1G4GWI6; by similarity)
- Pongo abelii (Sumatran orangutan) (Pongo pygmaeus abelii): MPC2, Mitochondrial pyruvate carrier 2 (Q5R4Z3; by similarity)
- Schizosaccharomyces pombe (strain 972 / ATCC 24843) (Fission yeast): mpc1, Probable mitochondrial pyruvate carrier 1 (O74847; by similarity); mpc2, Probable mitochondrial pyruvate carrier 2 (Q09896; by similarity)
- Toxoplasma gondii (strain ATCC 50611 / Me49): TGME49_209800, Formate-nitrite transporter 1 (A0A125YSC7; by similarity); TGME49_292110, Formate-nitrite transporter 2 (S8EXD2; by similarity); TGME49_229170, Formate-nitrite transporter 3 (S8GBB9; by similarity)

Literature: PMID:9639576, PMID:7677755, PMID:9374487, PMID:29061664, PMID:10417314, PMID:25669138
